Environmental Hazards and Chemoresistance in OTSCC: Molecular Docking and Prediction of Paclitaxel and Imatinib as BCL2 and EGFR Inhibitors
Environmental Hazards and Chemoresistance in OTSCC: Molecular Docking and Prediction of Paclitaxel and Imatinib as BCL2 and EGFR Inhibitors. Nishant Kumar Singh, et al. Biology (Basel). 2025 Sep;14(9). PMC12467896, F1

Environmental pollutants promote chemoresistance by activating survival pathways (PI3K/AKT/mTOR and NF-κB), enhancing drug efflux, DNA repair, and p53 degradation

Candidate Homo sapiens genes, from OCR of the figure and alias matching: EGFR, MDM2, MDM4, BCL2, MTOR, CCND1, BAX
